Enzyme: succinate-semialdehyde dehydrogenase (acylating)
EC 1.2.1.76
Class: Oxidoreductases > Acting on the aldehyde or oxo group of donors > With NAD+ or NADP+ as acceptor
Systematic name: succinate semialdehyde:NADP+ oxidoreductase (CoA-acylating)
Also called: succinyl-coA reductase; coenzyme-A-dependent succinate-semialdehyde dehydrogenase

[Reaction]
succinate semialdehyde + CoA + NADP+ = succinyl-CoA + NADPH + H+

[Reactions in KEGG]
Succinyl-CoA + NADPH + H+ <=> Succinate semialdehyde + NADP+ + CoA (R09280)

[Substrates]
succinate semialdehyde; CoA; NADP+

[Products]
succinyl-CoA; NADPH; H+

[Pathways]
Butanoate metabolism (map00650)
Carbon fixation pathways in prokaryotes (map00720)
Metabolic pathways (map01100)
Microbial metabolism in diverse environments (map01120)

[Comment]
Catalyses the NADPH-dependent reduction of succinyl-CoA to succinate semialdehyde. The enzyme has been described in Clostridium kluyveri, where it participates in succinate fermentation [1], and in Metallosphaera sedula, where it participates in the 3-hydroxypropanonate/4-hydroxybutanoate cycle, an autotrophic CO2 fixation pathway found in some thermoacidophilic archaea [2,3].

[Orthologs]
malonyl-CoA/succinyl-CoA reductase (NADPH) (K15017)
succinate-semialdehyde dehydrogenase (sucD, K18119)
succinyl-CoA reductase (K15038)

[History]
EC 1.2.1.76 created 2009

[References]
Sohling B and Gottschalk G. Purification and characterization of a coenzyme-A-dependent succinate-semialdehyde dehydrogenase from Clostridium kluyveri. Eur J Biochem 212:121-7 (1993) PMID:8444151
Alber B et al. Malonyl-coenzyme A reductase in the modified 3-hydroxypropionate cycle for autotrophic carbon fixation in archaeal Metallosphaera and Sulfolobus spp. J Bacteriol 188:8551-9 (2006) PMID:17041055
Berg IA et al. A 3-hydroxypropionate/4-hydroxybutyrate autotrophic carbon dioxide assimilation pathway in Archaea. Science 318:1782-6 (2007) PMID:18079405
